MNXR168480: reaction in the MetaNetX namespace

Reaction: 1,2,3-tri-(9Z-octadecenoyl)-glycerol + 1-(9Z-octadecenoyl)-sn-glycero-3-phosphoethanolamine = 1,2-di-(9Z-octadecenoyl)-sn-glycero-3-phosphoethanolamine + 1,2-di-(9Z-octadecenoyl)-sn-glycerol
Mass and charge balanced.

The same reaction in each source database:
- Rhea 44232: 1,2-di-(9Z-octadecenoyl)-sn-glycero-3-phosphoethanolamine + 1,2-di-(9Z-octadecenoyl)-sn-glycerol = 1-(9Z-octadecenoyl)-sn-glycero-3-phosphoethanolamine + 1,2,3-tri-(9Z-octadecenoyl)-glycerol
